general L-amino acid transport system ATP-binding protein
KEGG ortholog K09972
Symbol: aapP, bztD
EC: 7.4.2.1

## Pathways
  ABC transporters (map02010)

## Functional classification
  KEGG Orthology (KO) > Brite Hierarchies > Protein families: signaling and cellular processes > Transporters
  Enzymes > 7. Translocases > 7.4  Catalysing the translocation of amino acids and peptides > 7.4.2  Linked to the hydrolysis of a nucleoside triphosphate > 7.4.2.1  ABC-type polar-amino-acid transporter
  Transporters > ABC transporters, prokaryotic type > Phosphate and amino acid transporters > General L-amino acid transporter

## Genes in model organisms
  Escherichia coli K-12 MG1655: yhdZ

## Cross-references
  COG: COG1126
  GO: 0015424
  TC: 3.A.1.3.7 3.A.1.3.8 3.A.1.3.17 3.A.1.3.18 3.A.1.3.26

## References
  Walshaw DL and Poole PS. The general L-amino acid permease of Rhizobium leguminosarum is an ABC uptake system that also influences efflux of solutes. Mol Microbiol 21:1239-52 (1996) PMID:8898392
  Zheng S and Haselkorn R. A glutamate/glutamine/aspartate/asparagine transport operon in Rhodobacter capsulatus. Mol Microbiol 20:1001-11 (1996) PMID:8809753
  Pernil R et al. ABC-type amino acid uptake transporters Bgt and N-II of Anabaena sp. strain PCC 7120 share an ATPase subunit and are expressed in vegetative cells and heterocysts. Mol Microbiol 67:1067-80 (2008) doi:10.1111/j.1365-2958.2008.06107.x
